RHEA:70019: brassinolide synthase

Enzyme classification: EC 1.14.14.180, brassinolide synthase
Equation: typhasterol + reduced [NADPH--hemoprotein reductase] + O2 = 7-oxatyphasterol + oxidized [NADPH--hemoprotein reductase] + H2O + H(+)
Left side:
- typhasterol: CHEBI:27173; formula C28H48O4, charge 0; SMILES CC(C)[C@H](C)[C@@H](O)[C@H](O)[C@@H](C)[C@H]1CC[C@H]2[C@@H]3CC(=O)[C@H]4C[C@H](O)CC[C@]4(C)[C@H]3CC[C@]12C
- reduced [NADPH--hemoprotein reductase]: GENERIC:11964; reactive part FMNH2 (CHEBI:57618)
- O2 [dioxygen]: CHEBI:15379; formula O2, charge 0; SMILES O=O
Right side:
- 7-oxatyphasterol: CHEBI:185407; formula C28H48O5, charge 0; SMILES CC(C)[C@H](C)[C@@H](O)[C@H](O)[C@@H](C)[C@H]1CC[C@H]2[C@@H]3COC(=O)[C@H]4C[C@H](O)CC[C@]4(C)[C@H]3CC[C@]12C
- oxidized [NADPH--hemoprotein reductase]: GENERIC:11965; reactive part FMN (CHEBI:58210)
- H2O [water]: CHEBI:15377; formula H2O, charge 0; SMILES O
- H(+) [hydron]: CHEBI:15378; formula H, charge 1; SMILES [H+]
Reaction SMILES (left to right): [H][C@@]12CC(=O)[C@@]3([H])C[C@H](O)CC[C@]3(C)[C@@]1([H])CC[C@@]1(C)[C@@]2([H])CC[C@]1([H])[C@H](C)[C@@H](O)[C@H](O)[C@@H](C)C(C)C.CC1=C(C)C=C2C(=C1)NC1=C(NC(=O)NC1=O)N2C[C@H](O)[C@H](O)[C@H](O)COP(=O)([O-])[O-].O=O>>[H][C@@]12COC(=O)[C@@]3([H])C[C@H](O)CC[C@]3(C)[C@@]1([H])CC[C@@]1(C)[C@@]2([H])CC[C@]1([H])[C@H](C)[C@@H](O)[C@H](O)[C@@H](C)C(C)C.CC1=C(C)C=C2C(=C1)/N=C1/C(=O)[N-]C(=O)N=C1N2C[C@H](O)[C@H](O)[C@H](O)COP(=O)([O-])[O-].[H]O[H].[H+]
Status: approved, chemically balanced.
Gene Ontology function: GO:0102734 brassinolide synthase activity
Cross-references: MetaCyc RXN-11538; KEGG R08841

Enzymes curated in Swiss-Prot (1 proteins, 1 organisms):
- Arabidopsis thaliana (Mouse-ear cress): CYP85A2, Cytochrome P450 85A2 (Q940V4; physiological direction left-to-right; experimental; PMID:18685225)

Literature: PMID:18685225
